LEEA_WS-2_BOTH-STRAIN-AT-3HPI_UP
Arabidopsis thaliana, PlantGSEA

Up- regulated expressed Arabidopsis thaliana (Ws-2) genes _Supplemental Figure 2B which are affected by both strains at 6 dpi (DatasetsS 1 PubmedID:19794116)

Collection: Literature

Genes (35):
- ALDH2C4 (aldehyde dehydrogenase 2C4)
- ARD3 (acireductone dioxygenase 3)
- AT1G66690 (S-adenosyl-L-methionine-dependent methyltransferases superfamily protein)
- AT1G78850 (D-mannose binding lectin protein with Apple-like carbohydrate-binding domain-containing protein)
- AT2G19970 (CAP (Cysteine-rich secretory proteins, Antigen 5, and Pathogenesis-related 1 protein) superfamily protein)
- AT2G43610 (Chitinase family protein)
- AT2G43620 (Chitinase family protein)
- AT3G13610 (2-oxoglutarate (2OG) and Fe(II)-dependent oxygenase superfamily protein)
- AT3G20370 (TRAF-like family protein)
- AT3G29970 (B12D protein)
- AT4G08780 (Peroxidase superfamily protein)
- AT4G12500 (Bifunctional inhibitor/lipid-transfer protein/seed storage 2S albumin superfamily protein)
- AT4G33560 (Wound-responsive family protein)
- AT5G64120 (Peroxidase superfamily protein)
- CHI (chitinase)
- COBL5 (COBRA-like protein 5 precursor)
- CYP71A13 (cytochrome P450 family 71 polypeptide)
- CYP79B2 (cytochrome P450, family 79, subfamily B, polypeptide 2)
- CYP82C2 (cytochrome P450, family 82, subfamily C, polypeptide 2)
- EARLI1 (Bifunctional inhibitor/lipid-transfer protein/seed storage 2S albumin superfamily protein)
- FTM1 (Plant stearoyl-acyl-carrier-protein desaturase family protein)
- GAD (glutamate decarboxylase)
- GASA4 (GAST1 protein homolog 4)
- GSTF2 (glutathione S-transferase PHI 2)
- GSTF3 (glutathione S-transferase F3)
- GSTF6 (glutathione S-transferase 6)
- GSTF7 (glutathione S-transferase 7)
- HB1 (hemoglobin 1)
- JAL31 (jacalin-related lectin 31)
- PAD3 (Cytochrome P450 superfamily protein)
- PBP1 (pinoid-binding protein 1)
- PR4 (pathogenesis-related 4)
- Prx37 (Peroxidase superfamily protein)
- PXMT1 (S-adenosyl-L-methionine-dependent methyltransferases superfamily protein)
- PYK10 (Glycosyl hydrolase superfamily protein)
